Pathway figure: Contributions of glycolytic intermediates and glutamine to collagen protein synthesis
Paper: The role of metabolic reprogramming and de novo amino acid synthesis in collagen protein production by myofibroblasts: Implications for organ fibrosis and cancer. Robert B. Hamanaka, et al. Amino Acids. ;53(12):1851-1862. PMC8914507, F2
Possible Homo sapiens genes, matched automatically to the figure's text: PHGDH, PSAT1, PSPH, SHMT2, GLS

Caption: Both glucose and glutamine contribute to the synthesis of two most abundant amino acids (glycine and proline) in collagen protein. Glycine can be synthesized from the glycolytic intermediate, 3-phosphoglycerate (3P glycerate) by the enzymes of serine glycine synthesis pathway including phosphoglycerate dehydrogenase (PHGDH), phosphoserine aminotransferase 1 (PSAT1), phosphoserine phosphatase (PSPH), and serine hydroxymethyltransferase 2 (SHMT2). Glutamine is converted to glutamate by glutaminase (GLS) in glutaminolysis. Glutamate is not only a precursor for proline but also contributes to the generation of glycine by donating nitrogen through the PSAT1 transamination reaction.
